Reaction: Avermectin A2a aglycone + dTDP-L-oleandrose <=> Avermectin A2a monosaccharide + dTDP
KEGG reaction R06486

Equation:
Avermectin A2a aglycone + dTDP-L-oleandrose <=> Avermectin A2a monosaccharide + dTDP

Compounds:
  dTDP (C00363, C10H16N2O11P2)
  dTDP-L-oleandrose (C11921, C17H28N2O14P2)
  Avermectin A2a aglycone (C11972, C35H52O9)
  Avermectin A2a monosaccharide (C11974, C42H64O12)

Substrate-product pairs:
  dTDP / dTDP-L-oleandrose (RC00005)
  Avermectin A2a aglycone / Avermectin A2a monosaccharide (RC00049)

Pathways:
  Biosynthesis of 12-, 14- and 16-membered macrolides (map00522)

Enzymes:
  (EC 2.4.1.-)

Orthologs:
  dTDP-L-oleandrosyltransferase (aveBI, K14375)

Comment:
  glycosyl transferase,AveB1
